# ESCRT-II complex subunit VPS36
KEGG ortholog K12190
Symbol: VPS36, EAP45

Pathways
- Endocytosis (map04144)

Functional classification
- KEGG Orthology (KO) > Brite Hierarchies > Protein families: genetic information processing > Membrane trafficking
- KEGG Orthology (KO) > Brite Hierarchies > Protein families: signaling and cellular processes > Exosome
- Membrane trafficking > Endosome - Lysosome transport > Endosomal sorting complexes required for transport (ESCRT) > ESCRT-II complex
- Exosome > Exosomal proteins > Exosomal proteins of other body fluids (saliva and urine)
- Exosome > Exosomal proteins > Exosomal proteins of colorectal cancer cells

Genes in model organisms
- Homo sapiens (human): VPS36
- Mus musculus (house mouse): Vps36
- Drosophila melanogaster (fruit fly): Vps36
- Caenorhabditis elegans (nematode): vps-36
- Saccharomyces cerevisiae (budding yeast): VPS36
- Arabidopsis thaliana (thale cress): AT5G04920
- Rattus norvegicus (rat): Vps36
- Danio rerio (zebrafish): vps36
- Schizosaccharomyces pombe (fission yeast): vps36
- Oryza sativa japonica (Japanese rice): 4327592

References
- Slagsvold T et al. Eap45 in mammalian ESCRT-II binds ubiquitin via a phosphoinositide-interacting GLUE domain. J Biol Chem 280:19600-6 (2005) doi:10.1074/jbc.M501510200
